Organism: Homo sapiens
Source: miRTarBase
Content: experimentally tested microRNA to target interactions; genes are those of the organism named

Repressed targets with strong evidence (12):
- BDNF (brain derived neurotrophic factor): Luciferase reporter assay, qRT-PCR, Western blot (site ACAUUCC, ACAUAGG); PMID 27381812
- CAPRIN1 (cell cycle associated protein 1): Immunofluorescence, Immunohistochemistry, Luciferase reporter assay, qRT-PCR; PMID 26036633
- CDK4 (cyclin dependent kinase 4): Immunofluorescence, Immunohistochemistry, Luciferase reporter assay, qRT-PCR; PMID 26036633
- CDK6 (cyclin dependent kinase 6): Immunofluorescence, Immunohistochemistry, Luciferase reporter assay, qRT-PCR; PMID 26036633
- CXCL12 (C-X-C motif chemokine ligand 12): qRT-PCR, Western blot; PMID 27035564
- EGFR (epidermal growth factor receptor): Luciferase reporter assay; PMID 27169691
- FZD7 (frizzled class receptor 7): Luciferase reporter assay, Western blotting, qRT-PCR; PMID 33215510
- LASP1 (LIM and SH3 protein 1): Luciferase reporter assay, qRT-PCR, Western blot; PMID 26414725
- MET (MET proto-oncogene, receptor tyrosine kinase): Luciferase reporter assay; PMID 27169691
- PDE7A (phosphodiesterase 7A): Luciferase reporter assay, qRT-PCR, Western blot; PMID 25955017
- TAGLN2 (transgelin 2): Luciferase reporter assay, qRT-PCR, Western blot; PMID 26414725
- VEGFA (vascular endothelial growth factor A): Luciferase reporter assay, Western blot; PMID 27819721

Weak evidence from HITS-CLIP, PMID 19536157 (3):
- CRAMP1 (cramped chromatin regulator 1)
- GRHL1 (grainyhead like transcription factor 1)
- ABHD15 (abhydrolase domain containing 15)

Weak evidence from HITS-CLIP, PMID 23313552 (1):
INSIG1

Weak evidence from HITS-CLIP, PMID 23824327 (9):
C2CD2L, GALM, HNRNPC, HOXA13, KCNK5, QNG1, SRFBP1, UCHL5, USF3

Weak evidence from HITS-CLIP, PMID 24906430 (1):
- HMGN5 (high mobility group nucleosome binding domain 5)

Weak evidence from HITS-CLIP, PMID 27418678 (3):
- SCYL3 (SCY1 like pseudokinase 3)
- ZNF286B (zinc finger protein 286B (pseudogene))
- IDE (insulin degrading enzyme)

Weak evidence from PAR-CLIP, HITS-CLIP, PMID 21572407 (1):
- WEE1 (WEE1 G2 checkpoint kinase)

Weak evidence from PAR-CLIP, PMID 21572407 (5):
CDKN2AIP CNOT6L HSBP1 LONRF1 SLC7A11

Weak evidence from PAR-CLIP, PMID 22012620 (5):
- DDHD2 (DDHD domain containing 2)
- DDTL (D-dopachrome tautomerase like)
- PRPF40A (pre-mRNA processing factor 40A)
- RPS6KA5 (ribosomal protein S6 kinase A5)
- SEC14L5 (SEC14 like lipid binding 5)

Weak evidence from PAR-CLIP, PMID 22100165 (3):
PIGM, RPN2, TNRC6B

Weak evidence from PAR-CLIP, PMID 22291592 (1):
MZT1

Weak evidence from PAR-CLIP, PMID 23446348 (7):
CHAF1B, CMBL, MTPAP, PRKAA1, RTP4, TCF7L2, ZNF138

Weak evidence from PAR-CLIP, PMID 23592263 (1):
G3BP1

Weak evidence from PAR-CLIP, PMID 24398324 (1):
NAPEPLD

Weak evidence from PAR-CLIP, PMID 26701625 (1):
SEPTIN4

Weak evidence from PAR-CLIP, PMID 27292025 (1):
AAGAB

microRNA: hsa-miR-1-5p
